Canonical Hedgehog Signaling Pathway
Signaling Pathways and Therapeutic Strategies in Advanced Basal Cell Carcinoma. Giulia Vallini, et al. Cells. 2023 Nov;12(21). PMC10647618, F1

The Canonical Hedgehog Signaling Pathway. In the absence of a Hh ligand, PTCH inhibits SMO and SUFU binds to GLI transcriptional factors. PKA, CK1, and GSK3β, in turn, phosphorylate GLI transcriptional factors GLI2 and GLI3, leading them to proteolytic cleavage. Upon binding of a ligand to PTCH, the inhibition of SMO is relieved. SMO is phosphorylated by CK1α and GRK2, promoting its accumulation in the cilium. Consequently, SUFU, phosphorylated by GSK3β, releases GLI2 that translocates in the nucleus and activates the Hh target genes. To note, the dual role of GSK3β, which can act as both a promoter and a suppressor of the Hh pathway.

Automatic matches of the figure's words to Homo sapiens gene names (unchecked): SMO, SUFU, GSK3B, GRK2
